Data on one enzyme class from the literature (BRENDA)
Reaction: syn-copalyl diphosphate + H2O = (13S)-vitexifolin A + diphosphate

Reaction and mechanism:
- syn-copalyl diphosphate + H2O = (13S)-vitexifolin A + diphosphate (products of Mycobacterium tuberculosis gene product Rv3378c are 16% syn-copalol, 59% (13S)-vitexifolin A plus 3% (13R)-vitexifolin A. Enzyme catalyzes the removal reaction of the diphosphate moiety, followed by addition of water to the generated cation); Mycobacterium tuberculosis [Hoshino 2011]

Substrates and products:
- syn-copalyl diphosphate + H2O -> (13S)-vitexifolin A + diphosphate (product: products of Mycobacterium tuberculosis gene product Rv3378c are 16% syn-copalol, 59% (13S)-vitexifolin A plus 3% (13R)-vitexifolin A); Mycobacterium tuberculosis [Hoshino 2011]

Metals and ions:
- Mg2+ (essentially required); Mycobacterium tuberculosis [Hoshino 2011]

pH optimum:
- 7; Mycobacterium tuberculosis [Hoshino 2011]

pH range:
- 5.5-9; Mycobacterium tuberculosis [Hoshino 2011]

Temperature optimum:
- 45 °C; Mycobacterium tuberculosis [Hoshino 2011]

Cloning:
- expression in Escherichia coli; Mycobacterium tuberculosis [Hoshino 2011]

Enzyme: EC 4.2.3.B36: (13S)-vitexifolin A synthase.
Class: Lyases > Carbon-oxygen lyases > Acting on phosphates
Synonyms: Rv3378c
Protein:
- Rv3378c (P9WJ61) (putative); Mycobacterium tuberculosis, Mycobacterium tuberculosis H37Rv [Hoshino 2011]
Names used:
- Rv3378c; Mycobacterium tuberculosis [Hoshino 2011]

References:
[Hoshino 2011] Hoshino, T.; Nakano, C.; Ootsuka, T.; Shinohara, Y.; Hara, T. Substrate specificity of Rv3378c, an enzyme from Mycobacterium tuberculosis, and the inhibitory activity of the bicyclic diterpenoids against macrophage phagocytosis (2011), Org. Biomol. Chem., 9, 2156-2165.